Organism: Caenorhabditis elegans

Components:
1. vps-52 (Vacuolar protein sorting-associated protein 52 homolog, UniProt G5EFV8)
2. vps-51 (Vacuolar protein sorting-associated protein 51 homolog, UniProt O01839)
3. vps-53 (Vacuolar protein sorting-associated protein 53 homolog, UniProt P34561)
4. vps-54 (Vacuolar protein sorting-associated protein 54, UniProt Q22639)

Evidence: biological system reconstruction evidence based on inference from background scientific knowledge used in manual assertion (ECO:0005547)
References: PMID 21613545

Complex: GARP tethering complex
Complex Portal accession: CPX-365
Also called: Golgi-associated retrograde protein complex; VPS fifty three complex; VFT complex; Vps fifty three tethering complex

Tethering complex required for retrograde traffic from both the early and late endosomes to the Golgi during vesicle trafficking. Links the vesicle through differential SNARE interactions to the Golgi, leading to membrane fusion between late Golgi and endosomal vesicles.

Gene Ontology: retrograde transport, endosome to Golgi (GO:0042147); SNARE binding (GO:0000149); GARP complex (GO:0000938)